Reaction: Hydroxychlorobactene <=> Hydroxychlorobactene glucoside
KEGG reaction R07544

Equation:
Hydroxychlorobactene <=> Hydroxychlorobactene glucoside

Compounds:
- Hydroxychlorobactene (C15911, C40H54O)
- Hydroxychlorobactene glucoside (C15914, C46H64O6)

Substrate-product pairs:
- Hydroxychlorobactene / Hydroxychlorobactene glucoside (RC00262)

Pathways:
- Carotenoid biosynthesis (map00906)
- Biosynthesis of secondary metabolites (map01110)

Orthologs:
- chlorobactene glucosyltransferase (cruC, K14597)
